bta-miR-128
Bos taurus, miRTarBase

Content: experimentally tested microRNA to target interactions; genes are those of the organism named

Repressed targets with strong evidence (1):
- SP1 (Sp1 transcription factor): Luciferase reporter assay, qRT-PCR, Western blot; PMID 26833195
